Phosphoribosylformylglycinamidine synthase (gene PURL, UniProt Q5PIG8, HMDBP13442); also called FGAM synthase, FGAMS, Formylglycinamide ribonucleotide amidotransferase, FGAR amidotransferase, FGAR-AT

Organism: Salmonella enterica subsp. enterica serovar Paratyphi A str. ATCC 9150
EC: 6.3.5.3
Specific function: Phosphoribosylformylglycinamidine synthase involved in the purines biosynthetic pathway. Catalyzes the ATP-dependent conversion of formylglycinamide ribonucleotide (FGAR) and glutamine to yield formylglycinamidine ribonucleotide (FGAM) and glutamate.
Domains: AIRS_C (PF02769), FGAR-AT_linker (PF18072), FGAR-AT_N (PF18076)

Reactions:
Adenosine triphosphate + N(2)-formyl-N(1)-(5-phospho-D-ribosyl)glycinamide + Glutamine + Water = ADP+Phosphate + 2-(formamido)-N(1)-(5-phospho-D-ribosyl)acetamidine + Glutamic acid (experimental data)
Adenosine triphosphate + 5'-Phosphoribosyl-N-formylglycinamide + Glutamine + Water = ADP+Phosphate + Phosphoribosylformylglycinamidine + Glutamic acid (experimental data; R04463)

Pathways:
Biosynthesis of secondary metabolites (map01110); IMP biosynthesis via de novo pathway; Purine metabolism (map00230)

Associated metabolites:
Acetamidine

Gene Ontology:
Biological process: glutamine metabolic process; 'de novo' IMP biosynthetic process
Cellular component: cytoplasm
Molecular function: metal ion binding; ATP binding; phosphoribosylformylglycinamidine synthase activity

References:
PMID 15531882